Organism: Burkholderia orbicola (strain AU 1054)

Member: Acyl carrier protein, gene acpP (Bcen_0644), UniProt Q1BXV1
  Location: Cytoplasm
  Function: Carrier of the growing fatty acid chain in fatty acid biosynthesis.
  Evidence for the pathway: by sequence model
Member: Beta-ketoacyl-[acyl-carrier-protein] synthase III, gene fabH (Bcen_0641), UniProt Q1BXV4, EC 2.3.1.180
  malonyl-[ACP] + acetyl-CoA + H(+) = 3-oxobutanoyl-[ACP] + CO2 + CoA [RHEA:12080]
  Location: Cytoplasm
  Function: Catalyzes the condensation reaction of fatty acid synthesis by the addition to an acyl acceptor of two carbons from malonyl-ACP. Catalyzes the first condensation reaction which initiates fatty acid synthesis and may therefore play a role in governing the total rate of fatty acid production. Possesses both acetoacetyl-ACP synthase and acetyl transacylase activities. Its substrate specificity determines the biosynthesis of branched-chain and/or straight-chain of fatty acids.
  Evidence for the pathway: by sequence model
Member: Enoyl-[acyl-carrier-protein] reductase [NADH], gene fabV (Bcen_5407), UniProt Q1BJC5, EC 1.3.1.9
  a 2,3-saturated acyl-[ACP] + NAD(+) = a (2E)-enoyl-[ACP] + NADH + H(+) [RHEA:10240]
  Function: Involved in the final reduction of the elongation cycle of fatty acid synthesis (FAS II). Catalyzes the reduction of a carbon-carbon double bond in an enoyl moiety that is covalently linked to an acyl carrier protein (ACP).
  Evidence for the pathway: by sequence model

Pathway: fatty acid biosynthesis (lipid metabolism) in Burkholderia orbicola (strain AU 1054).
